Pyrroloquinoline quinone biosynthesis in Colwellia psychrerythraea (strain 34H / ATCC BAA-681) (Vibrio psychroerythus)

Class: Cofactor biosynthesis

Member: Coenzyme PQQ synthesis protein A, gene pqqA (CPS_0862), UniProt Q488A4
  Function: Required for coenzyme pyrroloquinoline quinone (PQQ) biosynthesis. PQQ is probably formed by cross-linking a specific glutamate to a specific tyrosine residue and excising these residues from the peptide.
  Evidence for the pathway: by sequence model
